HCAR3 (G protein-coupled receptor 109B)
Signalling relations curated in SPIKE. Organism: Homo sapiens.

- Member of: Rhodopsin-delta (family)